QSOX1
Organism: Homo sapiens
Identifier: O00391
Protein name: Sulfhydryl oxidase 1

Regulation collected from pathway and interaction resources:
1. AR (Androgen receptor) induces transcription of QSOX1 [DoRothEA-A, DoRothEA-reviews, HTRIdb, DoRothEA confidence A; PMID 20610535]
2. E2F4 (Transcription factor E2F4) regulates transcription of QSOX1 [HTRIdb; PMID 17531812]
3. NKX3-1 (Homeobox protein Nkx-3.1) represses transcription of QSOX1 [GOA; PMID 19597465]
4. Binding partners, no direction known: UBQLN4 [HPRD, SPIKE; PMID 16713569]

Intercellular roles and location: cell surface, ecm, extracellular, intracellular, plasma membrane transmembrane, secreted, transmembrane, transmembrane predicted